Pathway figure: The proposed model in which a TAM-mediated immunometabolic axis impairs PARPi efficacy in BRCA1-deficient breast cancer
Paper: IRG1/itaconate/NRF2/GSH axis in tumor-associated macrophages drives therapy resistance and immune evasion in BRCA1-deficient breast cancer. Yabing Nan, et al. bioRxiv. 2025 Oct 15;NA(NA). PMC12633074, F7
Possible Homo sapiens genes, matched automatically to the figure's text: GCLM, ACOD1, CGAS

Caption: STAT5-dependent activation of the IRG1/itaconate pathway in TAMs reprograms mitochondrial metabolism and activates NRF2-driven GSH biosynthesis. The TAM-derived GSH protects tumor cells from ROS-induced DNA damage and ferroptosis, while concurrently suppressing STING-mediated immune activation in both tumor and dendritic cells. Pharmacological inhibition of IRG1 restores tumor sensitivity to PARPi, reactivates anti-tumor immunity, and significantly suppresses tumor growth in BRCA1-deficient preclinical models
